ZNF696: innate immunity interactions
Curated in InnateDB. Organism: Homo sapiens.

ZNF707 interacts with ZNF696 (physical association). anti tag coimmunoprecipitation, epithelial cell, embryonic kidney cell line, PMID 26186194